RHEA:32887: beta-carotene 15,15'-dioxygenase

Enzyme classification: EC 1.13.11.63, beta-carotene 15,15'-dioxygenase
Equation: all-trans-beta-carotene + O2 = 2 all-trans-retinal
Left side:
- all-trans-beta-carotene [β-carotene]: CHEBI:17579; formula C40H56, charge 0; SMILES CC1=C(/C=C/C(C)=C/C=C/C(C)=C/C=C/C=C(C)/C=C/C=C(C)/C=C/C2=C(C)CCCC2(C)C)C(C)(C)CCC1
- O2 [dioxygen]: CHEBI:15379; formula O2, charge 0; SMILES O=O
Right side:
- 2 x all-trans-retinal: CHEBI:17898; formula C20H28O, charge 0; SMILES CC1=C(/C=C/C(C)=C/C=C/C(C)=C/C=O)C(C)(C)CCC1
Reaction SMILES (left to right): CC1=C(/C=C/C(C)=C/C=C/C(C)=C/C=C/C=C(C)/C=C/C=C(C)/C=C/C2=C(C)CCCC2(C)C)C(C)(C)CCC1.O=O>>[H]C(=O)/C=C(C)/C=C/C=C(C)/C=C/C1=C(C)CCCC1(C)C.[H]C(=O)/C=C(C)/C=C/C=C(C)/C=C/C1=C(C)CCCC1(C)C
Status: approved, chemically balanced.
Gene Ontology function: GO:0003834 beta-carotene 15,15'-dioxygenase activity
Cross-references: Reactome R-HSA-975635.2; MetaCyc RXN-13374; KEGG R00032

Enzymes curated in Swiss-Prot (9 proteins, 8 organisms):
- Gallus gallus (Chicken): BCO1, Beta,beta-carotene 15,15'-dioxygenase (Q9I993; physiological direction left-to-right; experimental; PMID:10799297)
- Gibberella fujikuroi (strain CBS 195.34 / IMI 58289 / NRRL A-6831) (Bakanae and foot rot disease fungus) (Fusarium fujikuroi): carX, Carotenoid dioxygenase carX (S0ENQ2; physiological direction left-to-right; experimental; PMID:17293483)
- Homo sapiens (Human): BCO1, Beta,beta-carotene 15,15'-dioxygenase (Q9HAY6; physiological direction left-to-right; experimental; PMID:11401432, PMID:17951468, PMID:24668807)
- Mus musculus (Mouse): Bco1, Beta,beta-carotene 15,15'-dioxygenase (Q9JJS6; physiological direction left-to-right; experimental; PMID:11092891, PMID:15951442)
- Uncultured marine bacterium 66A03: blh, Beta-carotene 15,15'-dioxygenase (Q4PNI0; experimental; PMID:19366683)
- Halobacterium salinarum (strain ATCC 29341 / DSM 671 / R1): brp, Probable beta-carotene 15,15'-dioxygenase Brp (B0R5N7; by sequence model)
- Halobacterium salinarum (strain ATCC 700922 / JCM 11081 / NRC-1) (Halobacterium halobium): blh, Probable beta-carotene 15,15'-dioxygenase Blh (Q9HNE6; by sequence model); brp, Probable beta-carotene 15,15'-dioxygenase Brp (Q9HPU7; by sequence model)
- Rattus norvegicus (Rat): Bco1, Beta,beta-carotene 15,15'-dioxygenase (Q91XT5; physiological direction left-to-right; by similarity)

Literature: PMID:19366683, PMID:20229064, PMID:18979213, PMID:24187135, PMID:24668807
